DDT
Rodentia, Comparative Toxicogenomics Database, MeSH D003634

Effects on cell and tissue processes:
- [DDT co-treated with Calcium] results in increased protein kinase C activity, in Brain (PMID 2706741)
